GNG4
Organism: Homo sapiens
Identifier: P50150
Protein name: Guanine nucleotide-binding protein G(I)/G(S)/G(O) subunit gamma-4

Regulation collected from pathway and interaction resources:
GNAI1 (Guanine nucleotide-binding protein G(i) subunit alpha-1) acts on GNG4 [TCRcuration; PMID 10508237, 12495636, 23109003]
GNAI2 (Guanine nucleotide-binding protein G(i) subunit alpha-2) acts on GNG4 [TCRcuration; PMID 10508237, 12495636, 23109003]
GNAI3 (Guanine nucleotide-binding protein G(i) subunit alpha-3) acts on GNG4 [TCRcuration; PMID 10508237, 12495636, 23109003]
RAF1 (RAF proto-oncogene serine/threonine-protein kinase) acts on GNG4 [HPRD, PhosphoPoint; PMID 7782277]
AR (Androgen receptor) regulates transcription of GNG4 [HTRIdb; PMID 20610535]
E2F4 (Transcription factor E2F4) regulates transcription of GNG4 [HTRIdb; PMID 17531812]
FOXP3 (Forkhead box protein P3) regulates transcription of GNG4 [HTRIdb; PMID 20554955]
Binding partners, no direction known: GNB1 [HINT, HPRD, Lit-BM-17; PMID 12782285, 16884933, 7665596, 8636150, 19168127]; GNB2 [HINT, HPRD, Lit-BM-17; PMID 16884933, 7665596, 8636150, 19168127, 19376773]; GNB3 [HINT, HPRD, Lit-BM-17; PMID 16884933, 8636150, 19168127]; GNB4 [HINT, HPRD, Lit-BM-17; PMID 12782285, 16884933, 33961781, 8636150]

Intercellular roles and location: intracellular, plasma membrane
SignaLink pathways: Innate immune pathways; T-cell receptor